Mapa metabólico (PW124286)

Organism: human
Category: Metabolic

Summary:
mapa metabólico

Proteins:
5'-nucleotidase (NT5E, P21589); Atrial natriuretic peptide receptor 1 (NPR1, P16066)

Compounds and other labels in the diagram:
1-Methylhistidine; 	 3,5,7,9,11,13,15-Heptaoxo-hexadecanoyl-[acp];  4-methyl-5-(2-phosphonooxyethyl)thiazole; 6-Methylcoumarin;  a [histone]-L-lysine; ATP-dependent DNA helicase; DNA-directed RNA polymerase omega protein;  fused chorismate mutase T/prephenate dehydrogenase; global sRNA chaperone; HF-I, host factor for RNA phage Q β replication; Uric acid